# TFAP4
Type: protein
Organism: Homo sapiens
Identifier: Q01664
Protein name: Transcription factor AP-4

Curated causal relations that act on it:
TGFB1 (Transforming growth factor beta-1 proprotein) represses the expression of TFAP4 by transcriptional regulation (indirect).
  Evidence (PMID 21228219; Homo sapiens, fibroblast): TGFβ effectively inhibits expression of SALL2 and its regulator AP4 when added to quiescent fibroblasts.